ACE: pathway-derived functional interactions
Reactome functional interaction network. Organism: Homo sapiens.

ACE is acted on by [expression control] CTCF, FOXA1, RAD21.
ACE is functionally linked, without direction, to [catalysis, inhibition] AGT.